Reaction: Phe-Leu-His [side 1] = Phe-Leu-His [side 2]
Mass and charge balanced. Transport between compartments.

The same reaction in each source database:
- BiGG: Phenylalanyl-Leucyl-Histidine [model boundary] = Phenylalanyl-Leucyl-Histidine [extracellular]

Names: Exchange of PheLeuHis

Source identifiers: BiGG EX_pheleuhis_e
MetaNetX MNXR157020
